Category: basal cell membrane
Organism: Homo sapiens
Source: Ramilowski_location, locational category of intercellular communication
Parent category: plasma membrane

Members (3):
CLCA2, KCNQ4, OSCP1